Organism: Bacillus subtilis (strain 168)

Member: Fatty acid desaturase, gene des (BSU19180), UniProt O34653, EC 1.14.19.-
  Location: Cell membrane; Multi-pass membrane protein
  Function: Catalyzes the introduction of a cis-double bond at the delta(5) position of existing saturated fatty acids attached to membrane phospholipids. It is not strictly specific for palmitic acid (C16) but can also accept C14 as well as C18 species to yield unsaturated fatty acids.

Pathway: fatty acid metabolism (lipid metabolism) in Bacillus subtilis (strain 168).
